BUD20 (SGD:S000004064)
GO-CAM causal activity model. Organism: Saccharomyces cerevisiae S288C.

Annotated activities:
- BUD20 acts in ribosomal large subunit export from nucleus [genetic interaction: PMID 23045392]
- BUD20 has ribosomal large subunit binding [direct assay: PMID 23045392]
- BUD20 has zinc ion binding [automatically integrated combinatorial: PMID 30358795]
Other statements:
- BUD20 (located in cytoplasm) [direct assay: PMID 23212245]
- BUD20 (located in nucleus) [direct assay: PMID 11452010]
- BUD20 (part of preribosome, large subunit precursor) [direct assay: PMID 23212245]